Relations of Homo sapiens RPSAP29 in Comparative Toxicogenomics Database, through Pathway Commons

RPSAP29 is affected by chloropicrin [PMID 26352163].